MAP3K11
Organism: Homo sapiens
Identifier: Q16584
Protein name: Mitogen-activated protein kinase kinase kinase 11

Regulation collected from pathway and interaction resources:
1. CDC42 (Cell division control protein 42 homolog) activates MAP3K11 [ACSN, BioGRID, Cui2007, HINT, HPRD, KEGG, Lit-BM-17, NCI-PID, SignaLink3, Wang; PMID 10461188, 10559936, 10613909, 10934474, 11248548, 11340065, 11413130, 11950587, 15003621, 15020669, 17161586, 18719708, 10799501, 20890305, 9427749, 16253996, 25241761, 8910292, 23331499, 9829970]
2. RAC1 (Ras-related C3 botulinum toxin substrate 1) activates MAP3K11 [ACSN, HPRD, KEGG, NCI-PID, SignaLink3; PMID 11152757, 11713255, 12480336, 16212495, 8910292, 9427749, 23331499]
3. MAP4K1 (Mitogen-activated protein kinase kinase kinase kinase 1) activates MAP3K11 [HINT, HPRD, KEGG, Kinexus, Lit-BM-17, PhosphoPoint, PhosphoSite, RLIMS-P, SIGNOR, SignaLink3, Wang, dbPTM, iPTMnet, phosphoELM; PMID 11053428, 9346925, 18988627, 23331499, 9003777]
4. AKT1 (RAC-alpha serine/threonine-protein kinase) inhibits (majority of sources) or activates MAP3K11 [Cui2007, HPRD, HPRD-phos, InnateDB, NetworKIN, PhosphoPoint, PhosphoSite, SIGNOR, Wang, iPTMnet, phosphoELM; PMID 12458207, 17570479, 26152725, 33875576]
5. GSK3B (Glycogen synthase kinase-3 beta) activates MAP3K11 [NetworKIN, PhosphoSite, REACH, SIGNOR, Sparser; PMID 17570479, 11969422, 17711861, 20005250]
6. MAP3K11 (Mitogen-activated protein kinase kinase kinase 11) activates MAP3K11 [HINT, HPRD, PhosphoSite, SIGNOR, dbPTM, iPTMnet, phosphoELM; PMID 29980598, 11053428, 11590155, 12376551]
7. MAPK8IP3 (C-Jun-amino-terminal kinase-interacting protein 3) activates MAP3K11 [HPRD, KEGG, SIGNOR, SignaLink3, Wang; PMID 10629060, 18988627, 23331499]
8. CDK2 (Cyclin-dependent kinase 2) activates MAP3K11 [NetworKIN, SIGNOR; PMID 17570479, 35843311]
9. MAP2K7 (Dual specificity mitogen-activated protein kinase kinase 7) acts on MAP3K11 [HINT, HPRD, KEGG, PhosphoPoint; PMID 10187804, 15001580]
10. MAP4K2 (Mitogen-activated protein kinase kinase kinase kinase 2) acts on MAP3K11 [HPRD, PhosphoPoint, SPIKE; PMID 11784851, 17145710]
11. SH3RF1 (E3 ubiquitin-protein ligase SH3RF1) activates MAP3K11 [HPRD, SIGNOR; PMID 14504284, 12514131]
12. CDK1 (Cyclin-dependent kinase 1) inhibits MAP3K11 [SIGNOR; PMID 35843311]
13. CHUK (Inhibitor of nuclear factor kappa-B kinase subunit alpha) acts on MAP3K11 [HPRD, InnateDB, PhosphoPoint; PMID 10713178]
14. IKBKB (Inhibitor of nuclear factor kappa-B kinase subunit beta) acts on MAP3K11 [HPRD, InnateDB, PhosphoPoint; PMID 10713178]
15. LATS1 (Serine/threonine-protein kinase LATS1) acts on MAP3K11 [PhosphoSite, REACH, Sparser; PMID 33875576]
16. MAP3K1 (Mitogen-activated protein kinase kinase kinase 1) acts on MAP3K11 [Kinexus; PMID 11053428]
17. MAP3K12 (Mitogen-activated protein kinase kinase kinase 12) acts on MAP3K11 [HPRD, PhosphoPoint; PMID 10187804]
18. MAP4K4 (Mitogen-activated protein kinase kinase kinase kinase 4) activates MAP3K11 [PhosphoSite, SIGNOR; PMID 34511598]
19. MAPK14 (Mitogen-activated protein kinase 14) inhibits MAP3K11 [SIGNOR; PMID 20626350]
20. MAPK3 (Mitogen-activated protein kinase 3) acts on MAP3K11 [PhosphoSite, REACH, Sparser; PMID 29084209]
21. MAPK8 (Mitogen-activated protein kinase 8) activates MAP3K11 [NetworKIN, Wang; PMID 17570479]
22. Signalling regulators without a cited paper, each acts on MAP3K11: GSK3A [iPTMnet]; MAP2K1 [PhosphoPoint]; PDK1 [HPRD, PhosphoSite, phosphoELM]
23. Signalling regulators without a cited paper, each activates MAP3K11: IFNG, IFNGR1, JAK1, JAK2, MAP4K5, TNF [Wang]; NRAS [Cui2007, Wang]
24. FOXP3 (Forkhead box protein P3) regulates transcription of MAP3K11 [HTRIdb; PMID 20554955]
25. hsa-miR-199a-5p targets the mRNA of MAP3K11 [miRTarBase; PMID 21048306, 26717044, 26885275]
26. hsa-miR-125b targets the mRNA of MAP3K11 [miRTarBase; PMID 26138442, 27613090]
27. hsa-miR-138-5p targets the mRNA of MAP3K11 [miRTarBase; PMID 24211202]
28. Phosphorylation at Thr277 by MAP3K11 [HPRD, KEA, PhosphoSite, RLIMS-P, SIGNOR, phosphoELM; PMID 11053428, 27213454]; MAP3K1 [KEA; PMID 11053428]
29. Phosphorylation at Ser281 by MAP3K11 [HPRD, KEA, PhosphoSite, SIGNOR, phosphoELM; PMID 11053428]; MAP4K1 [HPRD, KEA, PhosphoSite, RLIMS-P, SIGNOR, dbPTM, phosphoELM; PMID 11053428]; MAP3K1 [KEA; PMID 11053428]
30. Phosphorylation at Thr477 by LATS1 [PhosphoSite, REACH, Sparser; PMID 33875576]; AKT1 [PhosphoSite]
31. Phosphorylation at Ser548 by CDK1 [SIGNOR; PMID 35843311]
32. Phosphorylation at Ser674 by AKT1 [HPRD, KEA, PhosphoSite, SIGNOR, phosphoELM; PMID 12458207]; PDK1 [HPRD, PhosphoSite, phosphoELM]
33. Phosphorylation at Ser705 by MAPK3 [PhosphoSite, REACH, Sparser; PMID 29084209]
34. Phosphorylation at Thr738 by MAP4K4 [PhosphoSite, SIGNOR; PMID 34511598]
35. Phosphorylation at Ser758 by MAPK3 [PhosphoSite, REACH, Sparser; PMID 29084209]
36. Phosphorylation at Ser770 by CDK2 [SIGNOR; PMID 35843311]
37. Phosphorylation at Ser789 by GSK3B [PhosphoSite, REACH, SIGNOR, Sparser; PMID 20005250, 17711861]
38. Phosphorylation at Ser793 by GSK3B [PhosphoSite, REACH, SIGNOR, Sparser; PMID 20005250, 17711861]
39. Binding partners, no direction known: COPS5 [SPIKE; PMID 20936779]; MAPK8IP1 [HINT, HPRD, Wang; PMID 10490659, 23172226, 16456539]; TRAF2 [InnateDB, NetPath; PMID 19918265]; TRAF6 [BioGRID, HINT, InnateDB; PMID 19586614, 19918265, 23172226]

Intercellular roles and location: intracellular, receptor
NetPath pathways: Gastrin; Tumor necrosis factor (TNF) alpha
SignaLink pathways: Receptor tyrosine kinase